EC 1.1.1.10: L-xylulose reductase (BRENDA) (part 1 of 3)
Synonyms: DCXR, dicarbonyl/L-xylulose reductase, L-xylulose reductase, LXR, LXR3, More, NAD(P)H-dependent xylose reductase, NADP(+)-dependent xylitol dehydrogenase, NADP(H)-preferring xylitol dehydrogenase, NADP+-dependent xylitol dehydrogenase, NADP+-linked xylitol dehydrogenase, P31h, P34H, reductase, L-xylulose, RpLXR, Rplxr3, XDH, XR, XylB, xylitol dehydrogenase, xylose reductase
BRENDA pathways: acetoin degradation; degradation of sugar acids; degradation of sugar alcohols; lipid metabolism
KEGG pathways: Butanoate metabolism; Fructose and mannose metabolism; Glycerolipid metabolism; Pentose and glucuronate interconversions
MetaCyc pathways: D-arabinitol degradation I; D-arabinose degradation V; D-galacturonate degradation IV; D-glucuronate degradation I; L-arabinose degradation II; cytidine-5'-diphosphate-glycerol biosynthesis; erythritol biosynthesis II; pyruvate fermentation to (R)-acetoin I; xylitol degradation I

Protein in Rattus norvegicus: studied in [Ishikura 2003b, Matsunaga 2006, El-Kabbani 2005]; Dcxr (Q920P0) [Nakagawa 2002]
Reaction and mechanism in Rattus norvegicus: xylitol + NADP+ = L-xylulose + NADPH + H+ (enzyme with dual function showing L-xylulose reductase and dicarbonyl reductase activities, it is probably identical with sperm 34 kDa protein P34H and diacetyl reductase, EC 1.1.1.5, the amino acid residues Ser136, Tyr149, and Lys153 form the catalytic triad) [Ishikura 2003b]; xylitol + NADP+ = L-xylulose + NADPH + H+ (enzyme with dual function showing L-xylulose reductase and dicarbonyl reductase activities) [Nakagawa 2002]
Natural substrates and products in Rattus norvegicus: diacetyl + NAD(P)H <=> acetoin + NAD(P)+ (detoxification of alpha-dicarbonyl compounds) [Ishikura 2003b]; L-xylulose + NADPH + H+ <=> L-xylitol + NADP+ (part of the uronate cycle, involved in osmoregulation in the kidney) [Ishikura 2003b]; L-xylulose + NADPH + H+ -> L-xylitol + NADP+ (uronate cycle of glucose metabolism) [Matsunaga 2006]
Substrates and products in Rattus norvegicus: 1,4-dibromo-2,3-butanedione + NADPH <=> ? + NADP+ (dicarbonyl reductase activity) [Ishikura 2003b]; diacetyl + NAD(P)H <=> acetoin + NAD(P)+ (dicarbonyl reductase activity) [Ishikura 2003b]; L-xylulose + NADPH + H+ <=> L-xylitol + NADP+ (L-xylulose reductase activity) [Ishikura 2003b]; the size and hydrophobicity of the amino acid residues involved in substrate recognition, i.e. Q137, L143, H146, N190, and W191, is important, mutants N190V, N190V/W191S, Q137M/L143F/H146L, and N190V/W191S/Q137M/L143F/H146L show reductive activity with 4-nitroacetophenone, 5beta-androstane-3,17-dione, 5beta-androstan-17beta-ol-3-one, and 5beta-androstane-3alpha,17beta-diol, overview [Ishikura 2003b]; 1,4-dibromo-2,3-butanedione + NAD(P)H <=> ? + NAD(P)+ (dicarbonyl reductase activity, best substrate, NADPH is the preferred cofactor, forward reaction is preferred) [Nakagawa 2002]; D-erythrose + NADPH <=> ? (reductase activity) [Nakagawa 2002]; D-ribulose + NADPH <=> D-ribitol + NADP+ (reductase activity) [Nakagawa 2002]; D-threose + NADPH <=> D-threitol + NADP+ (reductase activity) [Nakagawa 2002]; D-xylulose + NADPH + H+ <=> D-xylitol + NADP+ (reductase activity) [Nakagawa 2002]; diacetyl + NAD(P)H -> acetoin + NAD(P)+ [Nakagawa 2002]; diacetyl + NAD(P)H <=> acetoin + NAD(P)+ (dicarbonyl reductase activity, NADPH is the preferred cofactor) [Nakagawa 2002]; DL-glyceraldehyde + NADPH <=> dihydroxyacetone + NADP+ (reductase activity, forward reaction is highly preferred) [Nakagawa 2002]; L-erythrulose + NADPH <=> ? (reductase activity) [Nakagawa 2002]; L-threose + NADPH <=> L-threitol + NADP+ (reductase activity) [Nakagawa 2002]; L-xylulose + NADH + H+ <=> xylitol + NAD+ [Nakagawa 2002]; L-xylulose + NADPH + H+ <=> L-xylitol + NADP+ (reductase activity) [Nakagawa 2002]; substrate specificity for dicarbonyl reductase activity, overview [Nakagawa 2002]; xylitol + NAD+ <=> L-xylulose + NADH + H+ [Nakagawa 2002]; L-xylulose + NADPH + H+ -> L-xylitol + NADP+ [Matsunaga 2006]; xylitol + NADP+ <=> L-xylulose + NADPH + H+ [El-Kabbani 2005]
Cofactors in Rattus norvegicus: NADP+ [Ishikura 2003b, El-Kabbani 2005]; NADPH [Ishikura 2003b, Matsunaga 2006, El-Kabbani 2005]; NAD+ [Nakagawa 2002]; NADH [Nakagawa 2002]; NADP+ (preferred cofactor, reverse reaction) [Nakagawa 2002]; NADPH (preferred cofactor, forward reaction) [Nakagawa 2002]
Inhibitors (-) in Rattus norvegicus: n-butyric acid (specific, binds to the enzyme-NADP+ complex, the mutant enzymes show altered sensitivity to inhibition, overview) [Ishikura 2003b]; 3-hydroxybutyric acid (50% inhibition at 2.0 mM) [Nakagawa 2002]; acetoacetic acid (50% inhibition at 2.5 mM) [Nakagawa 2002]; heptanoic acid (50% inhibition at 2.5 mM) [Nakagawa 2002]; hexanoic acid (50% inhibition at 0.42 mM) [Nakagawa 2002]; acetic acid, oxaloacetic acid, and octanoic acid are poor inhibitors [Nakagawa 2002]; n-butyric acid (50% inhibition at 0.052 mM) [Nakagawa 2002]; pentanoic acid (50% inhibition at 0.5 mM) [Nakagawa 2002]; propionic acid (50% inhibition at 0.13 mM) [Nakagawa 2002]; Pyruvic acid (50% inhibition at 1.0 mM) [Nakagawa 2002]; threonic acid (50% inhibition at 1.9 mM) [Nakagawa 2002]; 4-methyl-[1,2,3]-thiadiazole-5-carboxylic acid benzyloxyamide (IC50: 0.00023 mM for wild-type enzyme, 0.0019 mM for mutant enzyme L143F, 0.0018 mM for mutant enzyme H146L, 0.0029 mM for mutant enzyme W191S, 0.00079 mM for mutant enzyme W191F) [El-Kabbani 2005]; 4-methylthiophene-2-carboxylic acid N'-(2,3,3-trichloroacryloyl)-hydrazide (IC50: 0.0003 mM for wild-type enzyme, 0.00056 mM for mutant enzyme L143F, 0.002 mM for mutant enzyme H146L, 0.0002 mM for mutant enzyme W191S, 0.0022 mM for mutant enzyme W191F) [El-Kabbani 2005]
IC50 in Rattus norvegicus: 0.00023 mM for 4-methyl-[1,2,3]-thiadiazole-5-carboxylic acid benzyloxyamide (IC50: 0.00023 mM for wild-type enzyme, 0.0019 mM for mutant enzyme L143F, 0.0018 mM for mutant enzyme H146L, 0.0029 mM for mutant enzyme W191S, 0.00079 mM for mutant enzyme W191F) [El-Kabbani 2005]; 0.0003 mM for 4-methylthiophene-2-carboxylic acid N'-(2,3,3-trichloroacryloyl)-hydrazide (IC50: 0.0003 mM for wild-type enzyme, 0.00056 mM for mutant enzyme L143F, 0.002 mM for mutant enzyme H146L, 0.0002 mM for mutant enzyme W191S, 0.0022 mM for mutant enzyme W191F) [El-Kabbani 2005]
KM in Rattus norvegicus: 0.00067 mM for NADP+ (pH 7.0, 25°C, mutant S136A) [Ishikura 2003b]; 0.0013 mM for NADP+ (pH 7.0, 25°C, mutant Y149F) [Ishikura 2003b]; 0.002 mM for NADPH (pH 7.0, 25°C, mutant Y149F) [Ishikura 2003b]; 0.003 mM for NADP+ (pH 7.0, 25°C, wild-type enzyme) [Ishikura 2003b]; 0.0046 mM for NADPH (pH 7.0, 25°C, mutant S136A) [Ishikura 2003b]; 0.005 mM for 1,4-dibromo-2,3-butanedione (pH 7.0, 25°C, wild-type enzyme) [Ishikura 2003b]; 0.007 mM for NADPH (pH 7.0, 25°C, wild-type enzyme) [Ishikura 2003b]; 0.0099 mM for L-xylitol (pH 7.0, 25°C, mutant Y149F) [Ishikura 2003b]; 0.011 mM for L-xylitol (pH 7.0, 25°C, wild-type enzyme) [Ishikura 2003b]; 0.013 mM for L-xylitol (pH 7.0, 25°C, mutant S136A) [Ishikura 2003b]; 0.05 mM for 1,4-dibromo-2,3-butanedione (pH 7.0, 25°C, mutant S136A) [Ishikura 2003b]; 0.053 mM for NADPH (pH 7.0, 25°C, mutant K153M) [Ishikura 2003b]; 0.085 mM for L-xylitol (pH 7.0, 25°C, mutant K153M) [Ishikura 2003b]; 0.092 mM for L-xylulose (pH 7.0, 25°C, mutant H146L) [Ishikura 2003b]; 0.1 mM for 1,4-dibromo-2,3-butanedione (pH 7.0, 25°C, mutant K153M) [Ishikura 2003b]; 0.117 mM for NADP+ (pH 7.0, 25°C, mutant K153M) [Ishikura 2003b]; 0.139 mM for 1,4-dibromo-2,3-butanedione (pH 7.0, 25°C, mutant Y149F) [Ishikura 2003b]; 0.14 mM for L-xylulose (pH 7.0, 25°C, wild-type enzyme and mutant L143F) [Ishikura 2003b]; 0.31 mM for L-xylulose (pH 7.0, 25°C, mutant N190V) [Ishikura 2003b]; 0.33 mM for L-xylulose (pH 7.0, 25°C, mutant Q137M) [Ishikura 2003b]; 0.78 mM for diacetyl (pH 7.0, 25°C, wild-type enzyme) [Ishikura 2003b]; 1.2 mM for diacetyl (pH 7.0, 25°C, mutant H146L) [Ishikura 2003b]; 2.6 mM for diacetyl (pH 7.0, 25°C, mutant N190V) [Ishikura 2003b]; 2.7 mM for diacetyl (pH 7.0, 25°C, mutant N190V/W191S/Q137M/L143F/H146L) [Ishikura 2003b]; 3 mM for diacetyl (pH 7.0, 25°C, mutant Q137M) [Ishikura 2003b]; 3.6 mM for L-xylulose (pH 7.0, 25°C, mutant Q137M/L143F) [Ishikura 2003b]; 5.2 mM for diacetyl (pH 7.0, 25°C, mutant W191F) [Ishikura 2003b]; 6.2 mM for diacetyl (pH 7.0, 25°C, mutant L143F) [Ishikura 2003b]; 7.2 mM for L-xylulose (pH 7.0, 25°C, mutant W191F) [Ishikura 2003b]; 9.6 mM for diacetyl (pH 7.0, 25°C, mutant Q137M/L143F/H146L) [Ishikura 2003b]; 11 mM for diacetyl (pH 7.0, 25°C, mutant Q137M/L143F) [Ishikura 2003b]; 16 mM for diacetyl (pH 7.0, 25°C, mutant N190V/W191S) [Ishikura 2003b]; 42 mM for diacetyl (pH 7.0, 25°C, mutant W191S) [Ishikura 2003b]; 0.003 mM for NADP+ (pH 7.0, 25°C) [Nakagawa 2002]; 0.007 mM for NADPH (pH 7.0, 25°C) [Nakagawa 2002]
KM in Rattus norvegicus: 0.23 mM for L-xylulose (pH 7.0, 25°C) [Nakagawa 2002]; 0.36 mM for NADH (pH 7.0, 25°C) [Nakagawa 2002]; 1.1 mM for diacetyl (pH 7.0, 25°C) [Nakagawa 2002]; 1.5 mM for NAD+ (pH 7.0, 25°C) [Nakagawa 2002]; 2.7 mM for DL-glyceraldehyde (pH 7.0, 25°C) [Nakagawa 2002]; 4 mM for D-threose (pH 7.0, 25°C) [Nakagawa 2002]; 5.5 mM for L-erythrulose (pH 7.0, 25°C) [Nakagawa 2002]; 6 mM for D-erythrose (pH 7.0, 25°C) [Nakagawa 2002]; 6.3 mM for D-ribulose (pH 7.0, 25°C) [Nakagawa 2002]; 6.9 mM for acetoin (pH 7.0, 25°C) [Nakagawa 2002]; 8.3 mM for L-threose (pH 7.0, 25°C) [Nakagawa 2002]; 11 mM for xylitol (pH 7.0, 25°C) [Nakagawa 2002]; 16 mM for D-threitol (pH 7.0, 25°C) [Nakagawa 2002]; 18 mM for D-xylulose (pH 7.0, 25°C) [Nakagawa 2002]; 60 mM for dihydroxyacetone (pH 7.0, 25°C) [Nakagawa 2002]
kcat in Rattus norvegicus: 0.0005 s-1 for NADPH (pH 7.0, 25°C, mutant K153M) [Ishikura 2003b]; 0.0006 s-1 for NADPH (pH 7.0, 25°C, mutant S136A) [Ishikura 2003b]; 0.0009 s-1 for NADPH (pH 7.0, 25°C, mutant Y149F) [Ishikura 2003b]; 9.5 s-1 for NADP+ (pH 7.0, 25°C, wild-type enzyme) [Ishikura 2003b]; 25 s-1 for NADPH (pH 7.0, 25°C, wild-type enzyme) [Ishikura 2003b]; 2-8 s-1 for D-threose (pH 7.0, 25°C) [Nakagawa 2002]; 5.1 s-1 for dihydroxyacetone (pH 7.0, 25°C) [Nakagawa 2002]; 6.9 s-1 for acetoin (pH 7.0, 25°C) [Nakagawa 2002]; 10 s-1 for NADP+ (pH 7.0, 25°C) [Nakagawa 2002]; 10 s-1 for xylitol (pH 7.0, 25°C) [Nakagawa 2002]; 12 s-1 for D-threitol (pH 7.0, 25°C) [Nakagawa 2002]; 16 s-1 for L-threose (pH 7.0, 25°C) [Nakagawa 2002]; 18 s-1 for D-xylulose (pH 7.0, 25°C) [Nakagawa 2002]; 18 s-1 for D-erythrose (pH 7.0, 25°C) [Nakagawa 2002]; 19 s-1 for D-ribulose (pH 7.0, 25°C) [Nakagawa 2002]; 21 s-1 for DL-glyceraldehyde (pH 7.0, 25°C) [Nakagawa 2002]; 23 s-1 for NADH (pH 7.0, 25°C) [Nakagawa 2002]; 25 s-1 for NADPH (pH 7.0, 25°C) [Nakagawa 2002]; 25 s-1 for diacetyl (pH 7.0, 25°C) [Nakagawa 2002]; 25 s-1 for L-erythrulose (pH 7.0, 25°C) [Nakagawa 2002]; 39 s-1 for L-xylulose (pH 7.0, 25°C) [Nakagawa 2002]; 41 s-1 for NAD+ (pH 7.0, 25°C) [Nakagawa 2002]
Localisation in Rattus norvegicus: membrane [Ishikura 2003b]
Source tissue in Rattus norvegicus: kidney (brush border) [Ishikura 2003b]; brain (low expression level) [Nakagawa 2002]; epididymis (low expression level) [Nakagawa 2002]; heart (low expression level) [Nakagawa 2002]; kidney (high content) [Nakagawa 2002]; liver (high content) [Nakagawa 2002]; lung (low expression level) [Nakagawa 2002]; spleen [Nakagawa 2002]; testis (low expression level) [Nakagawa 2002]; kidney [Matsunaga 2006]; liver [Matsunaga 2006]
Variants in Rattus norvegicus: H146L (site-directed mutagenesis, altered activity) [Ishikura 2003b]; K153M (site-directed mutagenesis, active site mutant, complete loss of activity) [Ishikura 2003b]; L143F (site-directed mutagenesis, altered activity) [Ishikura 2003b]; N190V (site-directed mutagenesis, altered activity) [Ishikura 2003b]; N190V/W191S (site-directed mutagenesis, almost complete loss of L-xylulose reductase activity) [Ishikura 2003b]; N190V/W191S/Q137M/L143F/H146L (site-directed mutagenesis, almost complete loss of L-xylulose reductase activity, mutant shows high 3-ketosteroid reductase activity) [Ishikura 2003b]; Q137M (site-directed mutagenesis, altered activity, stable against cold inactivation) [Ishikura 2003b]; Q137M/F241L (site-directed mutagenesis, altered activity, sensitive to cold inactivation like the wild-type enzyme) [Ishikura 2003b]; Q137M/L143F (site-directed mutagenesis, increased Km for L-xylulose compared to the wild-type) [Ishikura 2003b]; Q137M/L143F/H146L (site-directed mutagenesis, almost complete loss of L-xylulose reductase activity, mutant shows 3-ketosteroid reductase activity) [Ishikura 2003b]; S136A (site-directed mutagenesis, active site mutant, complete loss of activity) [Ishikura 2003b]; W191F (site-directed mutagenesis, altered activity) [Ishikura 2003b]; W191S (site-directed mutagenesis, altered activity) [Ishikura 2003b]; Y149F (site-directed mutagenesis, active site mutant, complete loss of activity) [Ishikura 2003b]; H146L (IC50-value for 4-methyl-[1,2,3]-thiadiazole-5-carboxylic acid benzyloxyamide is 7.8fold higher than wild-type value, IC50-value for 4-methylthiophene-2-carboxylic acid N'-(2,3,3-trichloroacryloyl)-hydrazide is 6.7fold higher than wild-type value) [El-Kabbani 2005]; L143F (IC50-value for 4-methyl-[1,2,3]-thiadiazole-5-carboxylic acid benzyloxyamide is 8.3fold higher than wild-type value, IC50-value for 4-methylthiophene-2-carboxylic acid N'-(2,3,3-trichloroacryloyl)-hydrazide is 1.9fold higher than wild-type value) [El-Kabbani 2005]; W191F (IC50-value for 4-methyl-[1,2,3]-thiadiazole-5-carboxylic acid benzyloxyamide is 3.4fold higher than wild-type value, IC50-value for 4-methylthiophene-2-carboxylic acid N'-(2,3,3-trichloroacryloyl)-hydrazide is 7.3fold higher than wild-type value) [El-Kabbani 2005]; W191S (IC50-value for 4-methyl-[1,2,3]-thiadiazole-5-carboxylic acid benzyloxyamide is 13fold higher than wild-type value, IC50-value for 4-methylthiophene-2-carboxylic acid N'-(2,3,3-trichloroacryloyl)-hydrazide is 1.5fold lower than wild-type value) [El-Kabbani 2005]
Subunits in Rattus norvegicus: x * 26500 [Ishikura 2003b]; tetramer [Matsunaga 2006]
Molecular weight in Rattus norvegicus: 26500 Da (x * 26500) [Ishikura 2003b]
pH optimum in Rattus norvegicus: 7 (assay at) [Ishikura 2003b, Nakagawa 2002]
Temperature optimum in Rattus norvegicus: 25 °C (assay at) [Ishikura 2003b, Nakagawa 2002]
Thermal stability in Rattus norvegicus: rapidly dissociates into the inactive dimeric form at low temperature [Matsunaga 2006]
Cloning in Rattus norvegicus: expression of wild-type and mutant enzymes in Escherichia coli [Ishikura 2003b]
Names used in Rattus norvegicus: enzyme belongs to the short-chain dehydrogenase/reductase family [Ishikura 2003b]; XR [Ishikura 2003b, Nakagawa 2002]

Protein in Homo sapiens: studied in [Ishikura 2003a, Carbone 2003, Matsunaga 2006, El-Kabbani 2005, Matsunaga 2008]; DCXR (Q7Z4W1) [Nakagawa 2002, El-Kabbani 2004, Zhao 2009]
Reaction and mechanism in Homo sapiens: xylitol + NADP+ = L-xylulose + NADPH + H+ (enzyme with dual function showing L-xylulose reductase and dicarbonyl reductase activities, it is probably identical with sperm 34 kDa protein P34H and diacetyl reductase, EC 1.1.1.5) [Ishikura 2003a, Nakagawa 2002]; xylitol + NADP+ = L-xylulose + NADPH + H+ (active site structure) [Carbone 2003]; xylitol + NADP+ = L-xylulose + NADPH + H+ (active site residues are Cys138, Val143, His146, Trp191, and Met200, the catalytic tetrad is formed by Asn107, Ser136, Tyr149, and Lys153, substrate binding site structure, enzyme with dual function showing L-xylulose reductase activity and dicarbonyl reductase activity, EC 1.1.1.5) [El-Kabbani 2004]
Natural substrates and products in Homo sapiens: L-xylulose + NADPH + H+ <=> L-xylitol + NADP+ (part of the glucuronic acid pathway, enzyme may be involved in water reabsorption and cellular osmoregulation) [Carbone 2003]; L-xylulose + NADPH + H+ <=> L-xylitol + NADP+ (the enzyme is involved in the uronate cycle of glucose metabolism) [El-Kabbani 2004]; L-xylulose + NADPH + H+ -> L-xylitol + NADP+ (uronate cycle of glucose metabolism) [Matsunaga 2006]
Substrates and products in Homo sapiens: diacetyl + NAD(P)H <=> acetoin + NAD(P)+ (dicarbonyl reductase activity) [Ishikura 2003a, El-Kabbani 2004]; L-xylulose + NADPH + H+ <=> L-xylitol + NADP+ [Ishikura 2003a, Carbone 2003]; 1,4-dibromo-2,3-butanedione + NAD(P)H <=> ? + NAD(P)+ (dicarbonyl reductase activity, best substrate, NADPH is the preferred cofactor, forward reaction is preferred) [Nakagawa 2002]; D-erythrose + NADPH <=> ? (reductase activity) [Nakagawa 2002]; D-ribulose + NADPH <=> D-ribitol + NADP+ (reductase activity) [Nakagawa 2002]; D-threose + NADPH <=> D-threitol + NADP+ (reductase activity) [Nakagawa 2002]; D-xylulose + NADH + H+ -> D-arabinitol + NAD+ [Nakagawa 2002]; D-xylulose + NADPH + H+ <=> D-xylitol + NADP+ (reductase activity) [Nakagawa 2002]; diacetyl + NAD(P)H <=> acetoin + NAD(P)+ (dicarbonyl reductase activity, NADPH is the preferred cofactor) [Nakagawa 2002]; DL-glyceraldehyde + NADPH <=> dihydroxyacetone + NADP+ (reductase activity, forward reaction is highly preferred) [Nakagawa 2002]; DL-threitol + NAD+ -> D-threose + NADH [Nakagawa 2002]; L-erythrulose + NADPH <=> ? (reductase activity) [Nakagawa 2002]; L-threose + NADPH <=> L-threitol + NADP+ (reductase activity) [Nakagawa 2002]; L-xylulose + NADH + H+ <=> xylitol + NAD+ [Nakagawa 2002]; L-xylulose + NADPH + H+ <=> L-xylitol + NADP+ (reductase activity) [Nakagawa 2002]; substrate specificity for dicarbonyl reductase activity, overview [Nakagawa 2002]; xylitol + NAD+ <=> L-xylulose + NADH + H+ [Nakagawa 2002]; L-xylulose + NADPH + H+ <=> L-xylitol + NADP+ (L-xylulose reductase activity) [El-Kabbani 2004]; L-xylulose + NADPH + H+ -> L-xylitol + NADP+ [Matsunaga 2006]; xylitol + NADP+ <=> L-xylulose + NADPH + H+ [El-Kabbani 2005]; diacetyl + NADPH + H+ -> acetoin + NADP+ [Zhao 2009]
Cofactors in Homo sapiens: NADP+ [Ishikura 2003a, El-Kabbani 2005]; NADPH [Ishikura 2003a, Carbone 2003, Matsunaga 2006, El-Kabbani 2005, Zhao 2009]; NAD+ [Nakagawa 2002]; NADH [Nakagawa 2002]; NADP+ (preferred cofactor, reverse reaction) [Nakagawa 2002]; NADPH (preferred cofactor, forward reaction) [Nakagawa 2002]; NADP+ (binding structure determination) [El-Kabbani 2004]; NADPH (binding structure determination) [El-Kabbani 2004]
Inhibitors (-) in Homo sapiens: modelling of structure-based inhibitor binding into the active site [Carbone 2003]; n-butyric acid (binds to the active site of the enzyme, complex structure determination and analysis) [Carbone 2003]; 3-hydroxybutyric acid (50% inhibition at 1.1 mM) [Nakagawa 2002]; acetoacetic acid (50% inhibition at 0.63 mM) [Nakagawa 2002]; heptanoic acid (50% inhibition at 0.38 mM) [Nakagawa 2002]; hexanoic acid (50% inhibition at 0.10 mM) [Nakagawa 2002]; acetic acid, threonic acid, and octanoic acid are poor inhibitors [Nakagawa 2002]; n-butyric acid (50% inhibition at 0.064 mM) [Nakagawa 2002]; oxaloacetic acid (50% inhibition at 0.91 mM) [Nakagawa 2002]; pentanoic acid (50% inhibition at 0.15 mM) [Nakagawa 2002]; propionic acid (50% inhibition at 0.38 mM) [Nakagawa 2002]; Pyruvic acid (50% inhibition at 0.50 mM) [Nakagawa 2002]; 4-methyl-[1,2,3]-thiadiazole-5-carboxylic acid benzyloxyamide [El-Kabbani 2005]; cysteine (the addition of cysteine (more than 2 mM) inactivates human L-xylulose reductase and is accompanied by a 10fold decrease in catalytic efficiency, the activity of the cysteine-inactivated enzyme is not recovered by the addition of 10 mM dithiothreitol and 2-mercaptoethanol) [Zhao 2009]; potassium phosphate (when the purified enzyme containing 2 mM 2-mercaptoethanol is diluted with 10 mM potassium phosphate pH 7.0, its diacetyl reductase activity is gradually decreased) [Zhao 2009]
Ki in Homo sapiens: 0.00037 mM for 4-methyl-[1,2,3]-thiadiazole-5-carboxylic acid benzyloxyamide (competitive with respect to xylitol) [El-Kabbani 2005]; 0.00044 mM for 4-methyl-[1,2,3]-thiadiazole-5-carboxylic acid benzyloxyamide (uncompetitive with respect to NADPH) [El-Kabbani 2005]
KM in Homo sapiens: 0.001 mM for NADP+ (pH 7.0, 25°C) [Nakagawa 2002]; 0.002 mM for NADPH (pH 7.0, 25°C) [Nakagawa 2002]; 0.077 mM for diacetyl (pH 7.0, 25°C) [Nakagawa 2002]; 0.17 mM for NADH (pH 7.0, 25°C) [Nakagawa 2002]; 0.21 mM for L-xylulose (pH 7.0, 25°C) [Nakagawa 2002]; 0.85 mM for NAD+ (pH 7.0, 25°C) [Nakagawa 2002]; 1.2 mM for DL-glyceraldehyde (pH 7.0, 25°C) [Nakagawa 2002]; 1.5 mM for acetoin (pH 7.0, 25°C) [Nakagawa 2002]; 1.6 mM for dihydroxyacetone (pH 7.0, 25°C) [Nakagawa 2002]; 1.9 mM for D-threose (pH 7.0, 25°C) [Nakagawa 2002]; 2.4 mM for D-erythrose (pH 7.0, 25°C) [Nakagawa 2002]; 2.5 mM for L-erythrulose (pH 7.0, 25°C) [Nakagawa 2002]; 4.2 mM for L-threose (pH 7.0, 25°C) [Nakagawa 2002]; 4.8 mM for D-xylulose (pH 7.0, 25°C) [Nakagawa 2002]; 5 mM for D-ribulose (pH 7.0, 25°C) [Nakagawa 2002]; 18 mM for D-threitol (pH 7.0, 25°C) [Nakagawa 2002]; 25 mM for xylitol (pH 7.0, 25°C) [Nakagawa 2002]; 0.002 mM for NADPH (pH 7.0, 25°C, wild-type enzyme) [El-Kabbani 2004]; 0.077 mM for diacetyl (pH 7.0, 25°C, wild-type enzyme) [El-Kabbani 2004]; 26 mM for diacetyl (pH 7.0, 25°C, mutant N107D) [El-Kabbani 2004]; 31 mM for diacetyl (pH 7.0, 25°C, mutant N107L) [El-Kabbani 2004]; 95 mM for NADPH (pH 7.0, 25°C, mutant N107D) [El-Kabbani 2004]; 97 mM for NADPH (pH 7.0, 25°C, mutant N107L) [El-Kabbani 2004]; 0.0945 mM for diacetyl (wild type enzyme, in 10 mM potassium phosphate buffer) [Zhao 2009]; 0.22 mM for diacetyl (mutant enzyme C138A, in 10 mM potassium phosphate buffer) [Zhao 2009]
kcat in Homo sapiens: 0.1 s-1 for D-xylulose (pH 7.0, 25°C) [Nakagawa 2002]; 0.23 s-1 for dihydroxyacetone (pH 7.0, 25°C) [Nakagawa 2002]; 0.43 s-1 for D-erythrose (pH 7.0, 25°C) [Nakagawa 2002]; 0.48 s-1 for D-threitol (pH 7.0, 25°C) [Nakagawa 2002]; 0.52 s-1 for DL-glyceraldehyde (pH 7.0, 25°C) [Nakagawa 2002]; 0.52 s-1 for D-ribulose (pH 7.0, 25°C) [Nakagawa 2002]; 0.52 s-1 for L-threose (pH 7.0, 25°C) [Nakagawa 2002]; 0.6 s-1 for xylitol (pH 7.0, 25°C) [Nakagawa 2002]; 0.6 s-1 for L-erythrulose (pH 7.0, 25°C) [Nakagawa 2002]; 0.65 s-1 for NADP+ (pH 7.0, 25°C) [Nakagawa 2002]; 0.65 s-1 for L-xylulose (pH 7.0, 25°C) [Nakagawa 2002]; 0.65 s-1 for acetoin (pH 7.0, 25°C) [Nakagawa 2002]; 0.82 s-1 for D-threose (pH 7.0, 25°C) [Nakagawa 2002]; 1.5 s-1 for NADPH (pH 7.0, 25°C) [Nakagawa 2002]; 1.5 s-1 for NAD+ (pH 7.0, 25°C) [Nakagawa 2002]; 1.6 s-1 for diacetyl (pH 7.0, 25°C) [Nakagawa 2002]; 3.8 s-1 for NADH (pH 7.0, 25°C) [Nakagawa 2002]; 0.0008 s-1 for diacetyl (pH 7.0, 25°C, mutant N107L) [El-Kabbani 2004]; 0.009 s-1 for diacetyl (pH 7.0, 25°C, mutant N107D) [El-Kabbani 2004]; 1.57 s-1 for diacetyl (pH 7.0, 25°C, wild-type enzyme) [El-Kabbani 2004]
Localisation in Homo sapiens: brush border [Carbone 2003]; membrane [Carbone 2003]
Source tissue in Homo sapiens: kidney [Carbone 2003, Matsunaga 2006]; brain (low expression level) [Nakagawa 2002]; epididymis [Nakagawa 2002]; heart (low expression level) [Nakagawa 2002]; kidney (high content) [Nakagawa 2002]; liver (high content) [Nakagawa 2002]; lung (low expression level) [Nakagawa 2002]; spleen (low expression level) [Nakagawa 2002]; testis (low expression level) [Nakagawa 2002]; liver [Matsunaga 2006]; MOLT-4 cell (expression levels of L-xylulose reductase and its mRNA in the T lymphoma cells are markedly enhanced after the exposure to 9,10-phenanthrenequinone, and the induction is completely abolished by the ROS scavengers. L-Xylulose reductase is upregulated in the earlier step of the apoptosis and deteriorates the apoptotic signaling through the generation of ROS by the redox cycling of 9,10-phenanthrenequinone) [Matsunaga 2008]
Variants in Homo sapiens: N107D (site-directed mutagenesis, active site residue mutant, inactive) [El-Kabbani 2004]; N107L (site-directed mutagenesis, active site residue mutant, inactive) [El-Kabbani 2004]
Subunits in Homo sapiens: tetramer (amino acid residues Trp242, Glu238, Arg203, and Cys244 are important for tetramer formation) [Ishikura 2003a]; tetramer [Matsunaga 2006, El-Kabbani 2005]; dimer (x-ray crystallography) [Zhao 2009]
pH optimum in Homo sapiens: 7 (assay at) [Ishikura 2003a, Nakagawa 2002, El-Kabbani 2004]
Temperature optimum in Homo sapiens: 25 °C (assay at) [Ishikura 2003a, Nakagawa 2002, El-Kabbani 2004]
Thermal stability in Homo sapiens: stable at low temperatures [Ishikura 2003a]
Crystal structure in Homo sapiens: crystal structure analysis and modelling [Ishikura 2003a]; 18 mg/ml purified enzyme complexed with NADPH, in 10 mM Tris-HCl, pH 7.5, 2 mM 2-mercaptoethanol, 20% glycerol, replacement buffer is 10 mM Tris-HCl, pH 7.5, 2 mM 2-mercaptoethanol, mixed with 12.9 mM NADPH, in a molar ratio of enzyme and cofactor of 1:8, equal volume of 0.003 ml of enzyme complex mixture and well solution, containing 15% PEG 8000, 50 mM potassium phosphate, and 0.1 M MES, pH 6.5, 1 week, X-ray diffraction structure determination and analysis, molecular replacement method, 1.96 A resolution, molecular modeling [El-Kabbani 2004]; structure of the biological tetramer of human L-xylulose reductase in complex with NADP+ and the competitive inhibitor 4-methyl-[1,2,3]-thiadiazole-5-carboxylic acid benzyloxyamide, vapor diffusion method [El-Kabbani 2005]; vapour diffusion method, using 15% PEG 8000, 0.05 M potassium phosphate and 0.1 M MES buffer, pH 6.5 [Zhao 2009]
Cloning in Homo sapiens: expression of wild-type and mutant enzymes in Escherichia coli [El-Kabbani 2004]; expressed in Escherichia coli BL21 (DE3) cells [Zhao 2009]
Application in Homo sapiens: pharmacology (enzyme is a target for design and development of potent and specific structure-based inhibitors binding in the active site) [Carbone 2003]
Names used in Homo sapiens: enzyme belongs to the short-chain dehydrogenase/reductase family [Ishikura 2003a, El-Kabbani 2004]; XR [Ishikura 2003a, Carbone 2003, Nakagawa 2002, El-Kabbani 2004]; P34H [Nakagawa 2002]; L-xylulose reductase [Matsunaga 2008]

Protein in Mus musculus: studied in [Ishikura 2003a, Matsunaga 2006, Sudo 2005]; Dcxr (Q91X52) [Nakagawa 2002]
Reaction and mechanism in Mus musculus: xylitol + NADP+ = L-xylulose + NADPH + H+ (enzyme with dual function showing L-xylulose reductase and dicarbonyl reductase activities, it is probably identical with sperm 34 kDa protein P34H and diacetyl reductase, EC 1.1.1.5) [Ishikura 2003a]; xylitol + NADP+ = L-xylulose + NADPH + H+ (enzyme with dual function showing L-xylulose reductase and dicarbonyl reductase activities) [Nakagawa 2002]
Natural substrates and products in Mus musculus: L-xylulose + NADPH + H+ -> L-xylitol + NADP+ (uronate cycle of glucose metabolism) [Matsunaga 2006]
Substrates and products in Mus musculus: diacetyl + NAD(P)H <=> acetoin + NAD(P)+ (dicarbonyl reductase activity) [Ishikura 2003a]; L-xylulose + NADPH + H+ <=> L-xylitol + NADP+ [Ishikura 2003a]; 1,4-dibromo-2,3-butanedione + NAD(P)H <=> ? + NAD(P)+ (dicarbonyl reductase activity, best substrate, NADPH is the preferred cofactor, forward reaction is preferred) [Nakagawa 2002]; D-erythrose + NADPH <=> ? (reductase activity) [Nakagawa 2002]; D-ribulose + NADPH <=> D-ribitol + NADP+ (reductase activity) [Nakagawa 2002]; D-threose + NADPH <=> D-threitol + NADP+ (reductase activity) [Nakagawa 2002]; D-xylulose + NADPH + H+ <=> D-xylitol + NADP+ (reductase activity) [Nakagawa 2002]; diacetyl + NAD(P)H -> acetoin + NAD(P)+ [Nakagawa 2002]; diacetyl + NAD(P)H <=> acetoin + NAD(P)+ (dicarbonyl reductase activity, NADPH is the preferred cofactor) [Nakagawa 2002]; DL-glyceraldehyde + NADPH <=> dihydroxyacetone + NADP+ (reductase activity, forward reaction is highly preferred) [Nakagawa 2002]; DL-threitol + NAD+ -> D-threose + NADH [Nakagawa 2002]; L-erythrulose + NADPH <=> ? (reductase activity) [Nakagawa 2002]; L-threose + NADPH <=> L-threitol + NADP+ (reductase activity) [Nakagawa 2002]; L-xylulose + NADH + H+ <=> xylitol + NAD+ [Nakagawa 2002]; L-xylulose + NADPH + H+ -> L-xylitol + NADP+ [Nakagawa 2002, Matsunaga 2006]; L-xylulose + NADPH + H+ <=> L-xylitol + NADP+ (reductase activity) [Nakagawa 2002]; substrate specificity for dicarbonyl reductase activity, overview [Nakagawa 2002]; xylitol + NAD+ <=> L-xylulose + NADH + H+ [Nakagawa 2002]
Cofactors in Mus musculus: NADP+ [Ishikura 2003a]; NADPH [Ishikura 2003a, Matsunaga 2006]; NAD+ [Nakagawa 2002]; NADH [Nakagawa 2002]; NADP+ (preferred cofactor, reverse reaction) [Nakagawa 2002]; NADPH (preferred cofactor, forward reaction) [Nakagawa 2002]
Inhibitors (-) in Mus musculus: heptanoic acid (50% inhibition at 2.0 mM) [Nakagawa 2002]; hexanoic acid (50% inhibition at 1.1 mM) [Nakagawa 2002]; acetic acid, acetoacetic acid, 3-OH-butyric acid, and octanoic acid are poor inhibitors [Nakagawa 2002]; n-butyric acid (50% inhibition at 0.05 mM) [Nakagawa 2002]; oxaloacetic acid (50% inhibition at 2.5 mM) [Nakagawa 2002]; pentanoic acid (50% inhibition at 0.38 mM) [Nakagawa 2002]; propionic acid (50% inhibition at 0.17 mM) [Nakagawa 2002]; Pyruvic acid (50% inhibition at 1.5 mM) [Nakagawa 2002]; threonic acid (50% inhibition at 1.5 mM) [Nakagawa 2002]
KM in Mus musculus: 0.003 mM for NADP+ (pH 7.0, 25°C) [Nakagawa 2002]; 0.005 mM for NADPH (pH 7.0, 25°C) [Nakagawa 2002]; 0.22 mM for NADH (pH 7.0, 25°C) [Nakagawa 2002]; 0.24 mM for L-xylulose (pH 7.0, 25°C) [Nakagawa 2002]; 0.67 mM for diacetyl (pH 7.0, 25°C) [Nakagawa 2002]; 0.99 mM for NAD+ (pH 7.0, 25°C) [Nakagawa 2002]; 2.4 mM for D-threose (pH 7.0, 25°C) [Nakagawa 2002]; 4.8 mM for L-erythrulose (pH 7.0, 25°C) [Nakagawa 2002]; 5.6 mM for L-threose (pH 7.0, 25°C) [Nakagawa 2002]; 5.7 mM for D-ribulose (pH 7.0, 25°C) [Nakagawa 2002]; 5.7 mM for D-erythrose (pH 7.0, 25°C) [Nakagawa 2002]; 6 mM for DL-glyceraldehyde (pH 7.0, 25°C) [Nakagawa 2002]; 9 mM for acetoin (pH 7.0, 25°C) [Nakagawa 2002]; 12 mM for D-xylulose (pH 7.0, 25°C) [Nakagawa 2002]; 15 mM for xylitol (pH 7.0, 25°C) [Nakagawa 2002]; 37 mM for D-threitol (pH 7.0, 25°C) [Nakagawa 2002]; 47 mM for dihydroxyacetone (pH 7.0, 25°C) [Nakagawa 2002]
kcat in Mus musculus: 3 s-1 for acetoin (pH 7.0, 25°C) [Nakagawa 2002]; 3.3 s-1 for dihydroxyacetone (pH 7.0, 25°C) [Nakagawa 2002]; 7.4 s-1 for D-xylulose (pH 7.0, 25°C) [Nakagawa 2002]; 15 s-1 for NADP+ (pH 7.0, 25°C) [Nakagawa 2002]; 16 s-1 for L-threose (pH 7.0, 25°C) [Nakagawa 2002]; 16 s-1 for D-threitol (pH 7.0, 25°C) [Nakagawa 2002]; 17 s-1 for xylitol (pH 7.0, 25°C) [Nakagawa 2002]; 18 s-1 for D-erythrose (pH 7.0, 25°C) [Nakagawa 2002]; 23 s-1 for L-erythrulose (pH 7.0, 25°C) [Nakagawa 2002]; 23 s-1 for D-threose (pH 7.0, 25°C) [Nakagawa 2002]; 24 s-1 for DL-glyceraldehyde (pH 7.0, 25°C) [Nakagawa 2002]; 26 s-1 for D-ribulose (pH 7.0, 25°C) [Nakagawa 2002]; 34 s-1 for NADPH (pH 7.0, 25°C) [Nakagawa 2002]; 37 s-1 for L-xylulose (pH 7.0, 25°C) [Nakagawa 2002]; 41 s-1 for NADH (pH 7.0, 25°C) [Nakagawa 2002]; 41 s-1 for diacetyl (pH 7.0, 25°C) [Nakagawa 2002]; 55 s-1 for NAD+ (pH 7.0, 25°C) [Nakagawa 2002]
Source tissue in Mus musculus: brain (low expression level) [Nakagawa 2002]; epididymis (high content) [Nakagawa 2002]; heart (low expression level) [Nakagawa 2002]; kidney (high content) [Nakagawa 2002]; liver [Nakagawa 2002, Matsunaga 2006]; lung [Nakagawa 2002]; spleen (low expression level) [Nakagawa 2002]; testis (low expression level) [Nakagawa 2002]; kidney [Matsunaga 2006, Sudo 2005]
Variants in Mus musculus: D238E (site-directed mutagenesis, mutant exists in dimeric form at low temperature like the wild-type enzyme resulting in cold inactivation) [Ishikura 2003a]; D238E/L242W (site-directed mutagenesis, mutation leads to complete prevention of cold inactivation, mutant exists in tetrameric form at low temperature) [Ishikura 2003a]; D238E/L242W/T244C (site-directed mutagenesis, double mutation leads to partial prevention of cold inactivation, mutant exists in dimeric and tetrameric form at low temperature) [Ishikura 2003a]; L242W (site-directed mutagenesis, mutation leads to partial prevention of cold inactivation, mutant exists in dimeric and tetrameric form at low temperature) [Ishikura 2003a]; L242W/T244C (site-directed mutagenesis, double mutation leads to partial prevention of cold inactivation, mutant exists in dimeric and tetrameric form at low temperature) [Ishikura 2003a]; T244C (site-directed mutagenesis, mutant exists in dimeric form at low temperature like the wild-type enzyme resulting in cold inactivation) [Ishikura 2003a]
Subunits in Mus musculus: the dimeric form is inactive [Ishikura 2003a]; tetramer (amino acid residues Trp242, Glu238, Arg203, and Cys244 are important for tetramer formation) [Ishikura 2003a]; tetramer [Matsunaga 2006]
pH optimum in Mus musculus: 7 (assay at) [Ishikura 2003a, Nakagawa 2002]
Temperature optimum in Mus musculus: 25 °C (assay at) [Ishikura 2003a, Nakagawa 2002]
Thermal stability in Mus musculus: dissociation into inactive dimers at low temperatures [Ishikura 2003a]; rapidly dissociates into the inactive dimeric form at low temperature [Matsunaga 2006]
Cloning in Mus musculus: expression of wild-type and mutant enzymes in Escherichia coli strain BL21(DE3) [Ishikura 2003a]; transgenic mice over-expressing dicarbonyl/L-xylulose reductase gene crossed with KK-A(y) diabetic model mice serve as an animal model for the metabolism of renal carbonyl compounds [Sudo 2005]
Purification in Mus musculus: recombinant wild-type and mutant enzymes from Escherichia coli [Ishikura 2003a]
Names used in Mus musculus: enzyme belongs to the short-chain dehydrogenase/reductase family [Ishikura 2003a]; XR [Ishikura 2003a, Nakagawa 2002]

References:
[Ishikura 2003a] Ishikura, S.; Usami, N.; El-Kabbani, O.; Hara, A. Structural determinant for cold inactivation of rodent L-xylulose reductase (2003), Biochem. Biophys. Res. Commun., 308, 68-72.
[Carbone 2003] Carbone, V.; Darmanin, C.; Ishikura, S.; Hara, A.; El-Kabbani, O. Structure-based design of inhibitors of human L-xylulose reductase modelled into the active site of the enzyme (2003), Bioorg. Med. Chem. Lett., 13, 1469-1474.
[Ishikura 2003b] Ishikura, S.; Isaji, T.; Usami, N.; Nakagawa, J.; El-Kabbani, O.; Hara, A. Identification of amino acid residues involved in substrate recognition of L-xylulose reductase by site-directed mutagenesis (2003), Chem. Biol. Interact., 143-144, 543-550.
[Nakagawa 2002] Nakagawa, J.; Ishikura, S.; Asami, J.; Isaji, T.; Usami, N.; Hara, A.; Sakurai, T.; Tsuritani, K.; Oda, K.; Takahashi, M.; Yoshimoto, M.; Otsuka, N.; Kitamura, K. Molecular characterization of mammalian dicarbonyl/L-xylulose reductase and its localization in kidney (2002), J. Biol. Chem., 277, 17888-17891.
[El-Kabbani 2004] El-Kabbani, O.; Ishikura, S.; Darmanin, C.; Carbone, V.; Chung, R.P.T.; Usami, N.; Hara, A. Crystal structure of human L-xylulose reductase holoenzyme: probing the role of Asn107 with site-directed mutagenesis (2004), Proteins, 55, 724-732.
[Matsunaga 2006] Matsunaga, T.; Shintani, S.; Hara, A. Multiplicity of mammalian reductases for xenobiotic carbonyl compounds (2006), Drug Metab. Pharmacokinet., 21, 1-18.
[Sudo 2005] Sudo, T.; Ishii, A.; Asami, J.; Uematsu, Y.; Saitoh, M.; Nakamura, A.; Tada, N.; Ohnuki, T.; Komurasaki, T.; Nakagawa, J. Transgenic mice over-expressing dicarbonyl/L-xylulose reductase gene crossed with KK-A(y) diabetic model mice: an animal model for the metabolism of renal carbonyl compounds (2005), Exp. Anim., 54, 385-394.
[El-Kabbani 2005] El-Kabbani, O.; Carbone, V.; Darmanin, C.; Ishikura, S.; Hara, A. Structure of the tetrameric form of human L-xylulose reductase: probing the inhibitor-binding site with molecular modeling and site-directed mutagenesis (2005), Proteins, 60, 424-432.
[Matsunaga 2008] Matsunaga, T.; Kamiya, T.; Sumi, D.; Kumagai, Y.; Kalyanaraman, B.; Hara, A. L-Xylulose reductase is involved in 9,10-phenanthrenequinone-induced apoptosis in human T lymphoma cells (2008), Free Radic. Biol. Med., 44, 1191-1202.
[Zhao 2009] Zhao, H.T.; Endo, S.; Ishikura, S.; Chung, R.; Hogg, P.J.; Hara, A.; El-Kabbani, O. Structure/function analysis of a critical disulfide bond in the active site of L-xylulose reductase (2009), Cell. Mol. Life Sci., 66, 1570-1579.